Complex: Cav1.1 voltage-gated calcium channel complex, CACNA2D1-CACNB1-CACNG1 variant
Organism: Homo sapiens
Complex Portal accession: CPX-3192
Also called: Cav1.1 L‐type channel complex; Skeletal muscle dihydropyridin receptor complex; Skeletal muscle VGCC complex
Assembly: Heteropentamer

Voltage‐gated calcium channel which reacts to membrane depolarization by opening to allow Ca2+ to move down an electrochemical gradient. The L-type, high voltage-activated Cav1.1 channel is responsible for the excitation-contraction coupling that causes contraction of skeletal muscles in response to changes in membrane potential, relaying an excitatory depolarization in the T-tubular membrane to the calcium release channel in the sarcoplasmic membrane.. The action potential-induced conformational changes of the complex activates the type 1 ryanodine receptor ( [RyR1: CPX-3135, RyR3: CPX-3162]), which releases Ca2+ from the sarcoplasmic reticulum, triggering muscle contraction.

Properties: The transmembrane regions of the alpha1 subunits all share the canonical voltage-gated ion channel fold, consisting of four homologous repeats, each containing six transmembrane helices (S1-S6), are interwoven in a domain-swapped manner. The four sets of S5 and S6 segments enclose the central pore domain, which is responsible for the selective Ca2+ permeation. The S1-S4 segments in each repeat constitute the voltage sensing domains that undergo conformational shifts in response to membrane potential changes, transmitting the electric signals to pore gating. Beta subunits bind via their guanylate kinase domain to the alpha1 subunit, increasing folding of the channels and protecting the channels from endoplasmic reticulum (ER)‐associated proteasomal degradation. The alpha2delta subunit produces an additional increase in current density

Gene Ontology: L-type voltage-gated calcium channel complex (GO:1990454); positive regulation of muscle contraction (GO:0045933); calcium ion transmembrane transport (GO:0070588); voltage-gated calcium channel activity (GO:0005245); calcium ion binding (GO:0005509); T-tubule (GO:0030315)

Components:
1. CACNA2D1 processed chain (Voltage-dependent calcium channel subunit alpha-2/delta-1, UniProt P54289-PRO_0000005001), 1 copy
2. CACNA2D1 processed chain (Voltage-dependent calcium channel subunit alpha-2/delta-1, UniProt P54289-PRO_0000005002), 1 copy
3. CACNB1 (Voltage-dependent L-type calcium channel subunit beta-1, UniProt Q02641), 1 copy
4. CACNG1 (Voltage-dependent calcium channel gamma-1 subunit, UniProt Q06432), 1 copy
5. CACNA1S (Voltage-dependent L-type calcium channel subunit alpha-1S, UniProt Q13698), 1 copy

Disease: Malignant hyperthermia (MH) is a pharmacogenetic disorder of skeletal muscle that presents as a hypermetabolic response to potent volatile anesthetic gases such as halothane, sevoflurane, desflurane and the depolarizing muscle relaxant succinylcholine, and rarely in humans, to stresses such as vigorous exercise and heat. The classic signs of MH include marked hyperthermia, tachycardia, tachypnea, increased carbon dioxide production, increased oxygen consumption, acidosis, muscle rigidity and rhabdomyolysis, all of which are related to a hypermetabolic response. In humans, the syndrome is inherited in autosomal dominant pattern [Orphanet:423].; Hypokalemic periodic paralysis (hypoPP) is characterised by episodes of muscle paralysis lasting from a few to 24-48 hours and associated with a fall in blood potassium levels. Prevalence is estimated at around 1 in 100,000. The paralysis most often affects the four limbs, thus resulting in tetraplegia. Principle triggering factors include meals rich in carbohydrates and rest after exercise. Around 70% of cases are associated with mutations in the muscle calcium channel gene CACNA1S [MONDO:0008223].
Rhea reactions: RHEA:29671
Evidence: biological system reconstruction evidence based on orthology evidence used in manual assertion (ECO:0005544)
References: PMID 15111104, PMID 16382099, PMID 27273705, PMID 26680202